Reaction: S-adenosyl-L-methione:demethylmenaquinone methyltransferase
KEGG reaction R04993

## Equation
2-Demethylmenaquinone + S-Adenosyl-L-methionine <=> Menaquinone + S-Adenosyl-L-homocysteine

## Pathways
- Ubiquinone and other terpenoid-quinone biosynthesis  Metabolic pathways  Biosynthesis of secondary metabolites

## Modules
- Menaquinone biosynthesis, chorismate => menaquinone

## Orthologs
- demethylmenaquinone methyltransferase / 2-methoxy-6-polyprenyl-1,4-benzoquinol methylase (ubiE, K03183): E. coli ubiE

## Cross-references
- RHEA: 26469
